# Ethanol
KEGG drug group DG00430

Members
- D00068  Alcohol (USP); Anhydrous ethanol (JP18)  <JP/US>
- D02798  Alcohol diluted (NF)
- D04855  Ethanol for disinfection (JP18)  <JP>
- D06542  Ethanol (JP18)  <JP>

Comment
- ATC code: D08AX08 V03AB16 V03AZ01
